MNXR188674: 5 diphosphoinositol 1 2 3 4 6 pentakisphosphate diphosphohydrolase

Reaction: 5-diphospho-1D-myo-inositol 1,2,3,4,6-pentakisphosphate + H2O = 1D-myo-inositol hexakisphosphate + H(+) + phosphate
Mass and charge balanced.
EC numbers: 3.6.1.52 (diphosphoinositol-polyphosphate diphosphatase)

The same reaction in each source database:
- BiGG PMI12346PH (5 diphosphoinositol 1 2 3 4 6 pentakisphosphate diphosphohydrolase): H+ + Phosphate + Myo-Inositol hexakisphosphate = H2O H2O + 5 Diphosphoinositol pentakisphosphate C6H6O27P7
- BiGG PMI12346PHn (5-diphosphoinositol-1,2,3,4,6-pentakisphosphate diphosphohydrolase, nuclear): H+ + Myo-Inositol hexakisphosphate + Phosphate = H2O H2O + 5 Diphosphoinositol pentakisphosphate C6H6O27P7
- KEGG R05779 (5-diphosphoinositol pentakisphosphate diphosphohydrolase): 5-PP-InsP5 + H2O <=> Phytic acid + Orthophosphate
- MetaCyc RXN-10964: 1D-myoinositol 5-diphosphate 1,2,3,4,6-pentakisphosphate + H2O => phytate + phosphate + H+
- Rhea 22384: 5-diphospho-1D-myo-inositol 1,2,3,4,6-pentakisphosphate + H2O = 1D-myo-inositol hexakisphosphate + phosphate + H(+)
- SABIO-RK 5371: H2O + 5-PP-InsP5 = Phosphate + myo-Inositol hexakisphosphate
- ModelSEED rxn04030 (5-Diphosphoinositol pentakisphosphate diphosphohydrolase; 5-diphosphoinositol-1,2,3,4,6-pentakisphosphate diphosphohydrolase; R05779): H2O + 5-PP-InsP5 = Phosphate + 2 H+ + Phytate
- VMH PMI12346PH: Water + 5-Diphosphoinositol pentakisphosphate => h + hydrogenphosphate + myo-inositol hexakisphosphate(12-)
- VMH PMI12346PHn: Water + 5-Diphosphoinositol pentakisphosphate => h + myo-inositol hexakisphosphate(12-) + hydrogenphosphate
